Organism: Bradyrhizobium diazoefficiens (strain JCM 10833 / BCRC 13528 / IAM 13628 / NBRC 14792 / USDA 110)

Member: S-adenosylmethionine:tRNA ribosyltransferase-isomerase, gene queA (bll4689), UniProt Q89L59, EC 2.4.99.17
  7-aminomethyl-7-carbaguanosine(34) in tRNA + S-adenosyl-L-methionine = epoxyqueuosine(34) in tRNA + adenine + L-methionine + 2 H(+) [RHEA:32155]
  Location: Cytoplasm
  Function: Transfers and isomerizes the ribose moiety from AdoMet to the 7-aminomethyl group of 7-deazaguanine (preQ1-tRNA) to give epoxyqueuosine (oQ-tRNA).
  Evidence for the pathway: by sequence model
Member: NADPH-dependent 7-cyano-7-deazaguanine reductase, gene queF (blr4796), UniProt Q89KV4, EC 1.7.1.13
  7-aminomethyl-7-carbaguanine + 2 NADP(+) = 7-cyano-7-carbaguanine + 2 NADPH + 3 H(+) [RHEA:13409]
  Location: Cytoplasm
  Evidence for the pathway: by sequence model

Pathway: tRNA-queuosine biosynthesis (trna modification) in Bradyrhizobium diazoefficiens (strain JCM 10833 / BCRC 13528 / IAM 13628 / NBRC 14792 / USDA 110).
